I-beta
Organism: Homo sapiens
Source: UniProt tissue, tissue

Members (4):
1. PRKAR1A, PRKAR1B, PRKAR2A, PRKAR2B